Complex: GLIS2-TRIM32 complex
Species: Homo sapiens
Database: CORUM
Functions: nucleus; DNA-templated transcription
Cell line: HEK 293T cells
Purification: coimmunoprecipitation
Reference: PMID 24500717

Subunits (2):
- GLIS2 (GLIS family zinc finger 2): Zinc finger protein GLIS2
- TRIM32 (tripartite motif containing 32): E3 ubiquitin-protein ligase TRIM32
